8-oxo-7,8-dihydro-2'-deoxyguanosine-5'-monophosphate
Sus scrofa, Comparative Toxicogenomics Database, MeSH C515742

Effects on cell and tissue processes:
- [deoxynivalenol affects regulation of cellular metabolic process] which results in decreased abundance of 8-oxo-7,8-dihydro-2'-deoxyguanosine-5'-monophosphate, in Intestinal Mucosa, Cell Line (PMID 35307453)
